Tetragastrin
organism not stated, Comparative Toxicogenomics Database, MeSH D013758

Tetragastrin binds to protein:
- CCKBR (PMID 21728335)

Tetragastrin results in increased secretion of protein alternative form:
- INS (PMID 12073167)

Interactions in context:
- Tetragastrin binds to and results in increased activity of CCKBR protein (PMID 12073167)
